Curated chemical-gene interactions, Comparative Toxicogenomics Database
Organism: Gallus gallus

Interactions in context:
- F2RL1 protein affects the reaction [the compound results in increased transport of Barium] (PMID 16123040)

Compound: 1-oleoyl-2-acetoyl-sn-glycerol (MeSH C520323)
